Modular Organization of Cis-regulatory Control Information of Neurotransmitter Pathway Genes in Caenorhabditis elegans
Modular Organization of Cis-regulatory Control Information of Neurotransmitter Pathway Genes in Caenorhabditis elegans. Esther Serrano-Saiz, et al. Genetics. 2020 Jul;215(3):665-681. PMC7337081, F1

Introduction to the problem of neurotransmitter identity specification. (A) Neurotransmitter pathway genes. In this paper, fluorescence reporters were generated for cis-regulatory elements contained in the regulatory regions of the genes highlighted in boxes. (B) Conceptual models for how the shared phenotypic trait of neurotransmitter identity could be regulated in different neuron types. Previous studies as well as this paper corroborate the modular control model. However, as we will show here in this paper, there are cases where the same transcription factor (TF) is used in multiple different neuron types (seemingly in support of the singular model), but this is usually because a given TF usually operates in distinct combinations in different cell types, as discussed in the text. For simplicity, these two models just focus on the question of whether a specific neurotransmitter identity is controlled by single TFs. (C) Neurotransmitter atlas of the C. elegans adult hermaphrodite head and tail. Adapted from .; ChAT, choline acetyltransferase; VAChT, vesicular acetylcholine (ACh) transporter; CHT1: choline reuptake transporter, AChE: acetylcholinesterase, GAD: glutamic acid decarboxylase; VGAT, vesicular GABA transporter; GABA-T, GABA transaminase GAT, GABA transporter; LAMP, lysosomal associated membrane protein; GluT, Glutamate transporter; 5HT, 5-hydroxytryptamine; ACh, acetylcholine; Ch, choline; GABA, γ-aminobutyric acid; Glu, glutamate; TF, transcription factor.

Candidate Homo sapiens genes, from OCR of the figure and alias matching: CHAT, ACHE, ACE2, TF, NAMA, BAGE, TW, GIT1, PVR, MAPDA
